# PAK3 (p21 (RAC1) activated kinase 3)

Organism: Gallus gallus
Source: PhosphoSitePlus kinase-substrate dataset
Notation: residue and position, then seven residues on each side, with modifiable residues in lower case

Substrates (1):
- CALD1 (caldesmon 1): S702 GLKVGVSsRINEWLT in Caldesmon (in vitro, human kinase); S672 EGVRNIKsMWEKGNV in Caldesmon (in vitro, human kinase)
